A drug

Efficacy
Laxative

Class
Gastrointestinal agent
DG01770  Laxative

The drug described above: Bisacodyl tannex (USAN)
KEGG drug D03129
Also called: Clysodrast (TN)

Classification
Anatomical Therapeutic Chemical (ATC) classification > A ALIMENTARY TRACT AND METABOLISM > A06 DRUGS FOR CONSTIPATION > A06A DRUGS FOR CONSTIPATION > A06AB Contact laxatives > A06AB02 Bisacodyl
Anatomical Therapeutic Chemical (ATC) classification > A ALIMENTARY TRACT AND METABOLISM > A06 DRUGS FOR CONSTIPATION > A06A DRUGS FOR CONSTIPATION > A06AG Enemas > A06AG02 Bisacodyl
Drug groups > Gastrointestinal agent > DG01770  Laxative > DG00069  Bisacodyl

Comment
ATC code: A06AB02 A06AG02
Chemical structure group: DG00069
Product (DG00069): D00245<JP>

Cross-references
CAS: 1336-29-4
PubChem: 47205824
